Organism: Arabidopsis thaliana
Source: PlantGSEA

Genes (137):
ABCG25 ABF2 AGL28 AGP19 AGP40 AT1G58120 AT1G73560 AT1G77200 AT1G80580 AT2G22760 AT2G33260 AT2G42480 AT2G44300 AT2G47050 AT3G14880 AT3G46960 AT4G29650 AT4G30830 AT4G39590 AT5G01050 AT5G02640 AT5G14980 AT5G17080 AT5G58680 ATH1
ATSBT5.2 ATSTE14B BLOS1 BZIP17 CAND1 CIPK7 CLE12 CLE18 CLE22 CLE25 CLE26 CUL4 CVP2 CYP710A2 CYS1 DAZ2 E13L3 FKD1 FRA8 GATA23 GAUT12 GHR1 GORK GRV2 HB-8
HB20 HCA2 HKT1 HMA4 HO3 HO4 INT4 IRX12 IRX3 LAC10 LAC11 LAC12 LAC14 LAC17 LAC2 LAC5 LAP2 MKK7 MLO2 MLO4 MLO6 MSL10 MYB116 MYB87 MYB99
NF-YA5 NKS1 NRAMP3 NUC-L1 NUDT11 OCT1 OFP3 OZS1 PCAP1 PCR2 PDCB1 PDCB3 PDX1.2 PERK7 PLDDELTA PLS PMT5 PRR3 PSK2 PSK3 PSK4 PSK5 PTR1 RAB1A RGLG1
RGLG2 RKL1 RLK902 RR1 RR10 RR12 RR13 RR2 RR20 S1P SBT1.3 SBT3.12 SBT3.3 SHP1 SIP4 SK6 SOX SQS2 STV1 SUS1 SUS5 SUS6 SYP125 TAA1 TGH
TRN2 TT10 UBP19 UGT84A2 UPS5 UVI4 VEP1 WDR5a WRKY27 XIP1 XTH18 XYP2

Gene set: LEAF_VASCULAR_SYSTEM
PO:0000036 leaf vascular system
Authors: TAIR workers
Collection: PO
